Ortholog: transmembrane 9 superfamily member 1
KEGG ortholog K17085
Symbol: TM9SF1

## Functional classification
* KEGG Orthology (KO) > Not Included in Pathway or Brite > Unclassified: signaling and cellular processes > Cell motility

## Genes in model organisms
* Homo sapiens (human): TM9SF1
* Mus musculus (house mouse): Tm9sf1
* Arabidopsis thaliana (thale cress): AT1G08350
* Rattus norvegicus (rat): Tm9sf1
* Danio rerio (zebrafish): tm9sf1

## References
* He P et al. High-throughput functional screening for autophagy-related genes and identification of TM9SF1 as an autophagosome-inducing gene. Autophagy 5:52-60 (2009) doi:10.4161/auto.5.1.7247
